Reaction: 2 H2O + NH3 + 6 Oxidized ferredoxin <-> 7 H+ + 6 Reduced ferredoxin + Nitrite (SABIO-RK)
Pathways: Metabolic pathways; Microbial metabolism in diverse environments; Nitrogen metabolism
KEGG Reaction: R00790
MetaNetX Reaction: MNXR101983
MetaCyc Reaction: FERREDOXIN--NITRITE-REDUCTASE-RXN

Equus caballus: enzyme, CYCS (P00004). Source: A novel microperoxidase activity: methyl viologen-linked nitrite reducing activity of microperoxidase (PMID 14985085).
  H2O + NH3 + Oxidized ferredoxin => Nitrite + H+ + Reduced ferredoxin; rate law Michaelis-Menten; pH 7, 37 °C; kcat 1.834 s^-1, Km(Nitrite) 0.00142 M, concentration(unknown compound) 1.25e-06 M, kcat/Km(Nitrite) 1292 M^-1 s^-1, concentration(Nitrite) 0.002 M
  H2O + Oxidized ferredoxin + NH3 => Nitrite + Reduced ferredoxin + H+; rate law Michaelis-Menten; pH 7, 37 °C; concentration(Nitrite) 0.002 M, Km(Nitrite) 0.00183 M, kcat/Km(Nitrite) 440 M^-1 s^-1, kcat 0.8 s^-1, concentration(unknown compound) 1.25e-06 M
  H2O + NH3 + Oxidized ferredoxin => H+ + Nitrite + Reduced ferredoxin; rate law Michaelis-Menten; pH 7, 37 °C; concentration(Nitrite) 0.002 M, Km(Nitrite) 0.00214 M, kcat/Km(Nitrite) 56 M^-1 s^-1, concentration(unknown compound) 1.25e-06 M, kcat 0.12 s^-1
  NH3 + H2O + Oxidized ferredoxin => Reduced ferredoxin + H+ + Nitrite; rate law Michaelis-Menten; pH 7, 37 °C; concentration(Nitrite) 0.002 M, kcat/Km(Nitrite) 6 M^-1 s^-1, kcat 0.015 s^-1, Km(Nitrite) 0.002435 M, concentration(unknown compound) 1.25e-06 M
Equus caballus: enzyme, MB (P68082). Source: A novel microperoxidase activity: methyl viologen-linked nitrite reducing activity of microperoxidase (PMID 14985085).
  NH3 + Oxidized ferredoxin + H2O => H+ + Reduced ferredoxin + Nitrite; rate law Michaelis-Menten; pH 7, 37 °C; kcat 0.004 s^-1, concentration(unknown compound) 1.25e-06 M, concentration(Nitrite) 0.002 M
  NH3 + H2O + Oxidized ferredoxin => Nitrite + H+ + Reduced ferredoxin; rate law Michaelis-Menten; pH 7, 37 °C; concentration(Nitrite) 0.002 M, concentration(unknown compound) 1.25e-06 M, kcat 0.018 s^-1